EC 1.14.13.218: 5-methylphenazine-1-carboxylate 1-monooxygenase

Class: Oxidoreductases (EC 1.-.-.-) > Acting on paired donors, with incorporation or reduction of molecular oxygen. The oxygen incorporated need not be derived from O2 (EC 1.14.-.-) > With NADH or NADPH as one donor, and incorporation of one atom of oxygen (EC 1.14.13.-)
Reaction catalysed:
- 5-methyl-phenazine-1-carboxylate + NADH + O2 + 2 H(+) = pyocyanin + CO2 + NAD(+) + H2O
Rhea reactions: 5-methyl-phenazine-1-carboxylate + NADH + O2 + 2 H(+) = pyocyanin + CO2 + NAD(+) + H2O (RHEA:48976); phenazine-1-carboxylate + NADH + O2 + 2 H(+) = 1-hydroxyphenazine + CO2 + NAD(+) + H2O (RHEA:53868)
Comments:
- The enzyme, characterized from the bacterium Pseudomonas aeruginosa, is involved in the biosynthesis of pyocyanine, a toxin produced and secreted by the organism.
- It can also act on phenazine-1-carboxylate, converting it into 1-hydroxyphenazine.
Cofactors recorded on its proteins: FAD (2)
Pathways recorded on its proteins:
- Secondary metabolite biosynthesis; pyocyanine biosynthesis (1)

Swiss-Prot proteins (2 in 2 organisms):
- Lysobacter antibioticus: phzS (A0A172J1S0)
- Pseudomonas aeruginosa (strain ATCC 15692 / DSM 22644 / CIP 104116 / JCM 14847 / LMG 12228 / 1C / PRS 101 / PAO1): phzS (Q9HWG9)
